High temperature- and cortisol-induced changes in gene expression
Peroxisome proliferator-activated receptor alpha is involved in the temperature-induced sex differentiation of a vertebrate. Seiji Hara, et al. Sci Rep. 2020;10:11672. PMC7363821, F1

High temperature- and cortisol-induced changes in gene expression. (A) Venn diagram showing the number of differentially expressed genes (DEGs). Each value represents the number of DEGs, with the red numbers representing the number of up-regulated DEGs and the blue numbers representing the number of down-regulated DEGs. The numbers inside overlapping circles represent the number of common DEGs. (B) PPARα signalling pathway. Genes indicated by red boxes and text represent genes that match DEGs. FABP: Fatty Acid Binding Protein, Apo-AI: Apolipoprotein A1, UCP-1: Uncoupling Protein 1. This pathway drawn is mainly referred to the KEGG database–.

Candidate Homo sapiens genes, from OCR of the figure and alias matching: HT, PPARA, HMGCS2, PLTP, ME1, UCP1
